Reaction: (R)-carnitine [side 1] + 8Z,11Z-Eicosadienoylcarnitine [side 2] = (R)-carnitine [side 2] + 8Z,11Z-Eicosadienoylcarnitine [side 1]
Mass and charge balanced. Transport between compartments.
Compounds:
- (R)-carnitine (MNXM1105737; chebi:16347), C7H15NO3, charge 0, SMILES C[N+](C)(C)C[C@H](O)CC(=O)[O-]
- 8Z,11Z-Eicosadienoylcarnitine (MNXM744520; biggM:M00122), C27H49NO4, charge 0, SMILES CCCCCCCC/C=C\C/C=C\CCCCCCC(=O)OC(CC(=O)[O-])C[N+](C)(C)C

The same reaction in each source database:
- BiGG: L-Carnitine [cytosol] + 8Z,11Z-Eicosadienoylcarnitine [mitochondrion] = L-Carnitine [mitochondrion] + 8Z,11Z-Eicosadienoylcarnitine [cytosol]

Names: HMR 2691

Source identifiers: BiGG HMR_2691
MetaNetX MNXR158571
